a 2,3-dehydroacyl-CoA (cpd40076) in ModelSEED biochemistry

formula C24H33N7O17P3RS, charge -4; SMILES *C=CC(=O)SCCNC(=O)CCNC(=O)[C@H](O)C(C)(C)COP(=O)([O-])OP(=O)([O-])OC[C@H]1O[C@@H](n2cnc3c(N)ncnc32)[C@H](O)[C@@H]1OP(=O)([O-])[O-]

Synonyms: 2,3-dehydroacyl-CoA tetraanion

ChEBI 60015

Formed in:
- NADP + a 2,3-saturated acyl-CoA <=> NADPH + H+ + a 2,3-dehydroacyl-CoA (rxn49478)
- Sulfur-Acceptors + a 2,3-saturated acyl-CoA <=> 2 H+ + Donor-H2 + a 2,3-dehydroacyl-CoA (rxn52657)